ADAL (Homo sapiens): relations recorded in HumanCyc
These relations were computed from reaction records, so a cited paper may support only one of the underlying steps.

ADAL catalyses a step that precedes the step catalysed by ADSS1 [PMID 1592113, 15786719, 21755941, 32144205]; ADSS2 [PMID 1592113, 2004783, 15786719, 21755941, 32144205]; GMPR [PMID 21755941]; GMPR2 [PMID 21755941]; IMPDH1 [PMID 2902093, 7763314, 7903306, 21755941, 32144205]; IMPDH2 [PMID 7763314, 7903306, 21755941, 32144205]; NT5C2 [PMID 1383219, 2159925, 2549385, 2848805, 10766785, 15917509 and 4 more].
ADAL controls consumption of N(6)-methyl-AMP(2-) [PMID 21755941, 32144205].
ADAL controls production of IMP(2-) [PMID 21755941, 32144205]; methylammonium [PMID 21755941, 32144205].